MNXR204324: reaction in the MetaNetX namespace

Reaction: PMF (MNXM01) [side 1] + Balsalazide (MNXM1560571) [side 1] = PMF (MNXM01) [side 2] + Balsalazide (MNXM1560571) [side 2]
Mass and charge balanced. Transport between compartments.

The same reaction in each source database:
- VMH BZDt2r: h [extracellular] + Balsalazide [extracellular] => h [cytosol] + Balsalazide [cytosol]
- VMH BZDt2rpp: h [periplasm] + Balsalazide [periplasm] => h [cytosol] + Balsalazide [cytosol]
